CGAS-STING Pathway: Novel Perspectives in Liver Diseases
The cGAS-STING Pathway: Novel Perspectives in Liver Diseases. Dongwei Xu, et al. Front Immunol. 2021;12:682736. PMC8117096, F1

The cytosolic DNA-sensing cGAS-STING pathway in innate immunity. Cyclic GMP-AMP synthase (cGAS) is a protein, which detects various cytosolic dsDNA, including viral DNA, damaged self-DNA released by dying cells, micronuclei, and mitochondrial origins. dsDNA activates cGAS via forming cGAS-dsDNA in 2:2 complexes. Mitochondrial damage and the release of mitochondrial DNA (mtDNA) in the cytosol also activates cGAS. The interactions of cGAS with DNA induce the formation of the liquid droplets through a phase transition, in which cGAS exerts its catalytic role to create the second messenger cGAMP that stimulates the stimulator of interferon genes (STING) at the endoplasmic reticulum (ER). STING then translocates from the ER to Golgi compartments and recruits kinases such as TANK-binding kinase 1 (TBK1) and IκB kinase (IKK), which in turn catalyzes the phosphorylation of IFN regulatory factor 3 (IRF3) and the nuclear factor-κB (NF-κB) inhibitor IκBα. Phosphorylated IRF3 translocates to the nucleus to activate transcription of genes encoding type I interferons and other inflammatory genes. IκBα phosphorylation accelerates nucleus translocation of NF-κB to promote transcription of target inflammatory cytokines, leading to activating inflammatory responses.
